A compound

Properties
Formula: C27H32O13
Exact mass: 564.1843
Mol weight: 564.5352

Name of this compound: Aloinoside B
KEGG compound C17780

Cross-references
PubChem: 96024099
ChEBI: 81332
NIKKAJI: J658.917K
